# RB1-E2F2-DP1 transcription repressor complex
Organism: Mus musculus
Complex Portal accession: CPX-177
Also called: DP1:E2F2:RB1; E2F2-DP1-Rb complex; RB1-E2F2-TFDP1 transcription repressor complex
Assembly: Heterotrimer

Formation of this complex, by binding to Rb1 to the E2F2-DP1 transcription factor complex (CPX-176), negatively regulates the G1-S transition by blocking the transactivation domain of E2F1. Rb1 dissociates from the complex following hyperphosphorylation by cyclin-dependent kinases.

Gene Ontology: regulation of DNA-templated transcription (GO:0006355); Rb-E2F complex (GO:0035189)

Components:
Rb1 (Retinoblastoma-associated protein, UniProt P13405), 1 copy
E2f2 (Transcription factor E2F2, UniProt P56931), 1 copy
Tfdp1 (Transcription factor Dp-1, UniProt Q08639), 1 copy

Evidence: biological system reconstruction evidence based on homology evidence used in manual assertion (ECO:0005610)